Organism: Streptomyces coelicolor A3(2)
Source: Abasy Atlas

Activated targets (2):
- SCO2907, PTS transmembrane component: strong evidence
- actII-4 (SCO5085), actinorhodin cluster activator protein: weak evidence

Regulon: SCO5260 regulon
